Curated chemical-gene interactions, Comparative Toxicogenomics Database
Organism: Homo sapiens

The compound affects the expression of protein:
- BCL2, MTOR, SQSTM1 (PMID 33878320)

The compound results in increased cleavage of protein:
- CASP3, PARP1 (PMID 33878320)

The compound results in increased expression of protein:
- BAX (PMID 33878320)

The compound results in increased activity of protein:
- CASP3 (PMID 29126784)

The compound results in decreased expression of protein:
- HSPA5 (PMID 29126784)

The compound results in increased expression of mRNA:
- HSPA5 (PMID 29126784)

Effects on cell and tissue processes:
- the compound results in increased apoptotic process, in Lung, Cell Line, Tumor (PMID 29126784)
- the compound results in increased biosynthetic process, in Muscle, Skeletal (PMID 31123801)
- the compound results in increased cell death, in Hep G2 Cells (PMID 29126784)
- the compound results in increased cell death, in Caco-2 Cells (PMID 29126784)
- the compound results in decreased cell population proliferation, in Lung, Cell Line, Tumor (PMID 29126784)
- the compound results in decreased cellular metabolic process, in Breast, Cell Line, Tumor (PMID 33878320)
- the compound results in increased cellular metabolic process, in MCF-7 Cells (PMID 33878320)
- [the compound affects negative regulation of mitotic cell cycle] which results in decreased G0 to G1 transition, in MCF-7 Cells (PMID 33878320)
- [the compound affects negative regulation of mitotic cell cycle] which results in decreased G0 to G1 transition, in Breast, Cell Line, Tumor (PMID 33878320)
- [the compound affects negative regulation of mitotic cell cycle] which results in increased G2/M transition of mitotic cell cycle, in MCF-7 Cells (PMID 33878320)
- [the compound affects negative regulation of mitotic cell cycle] which affects mitotic S phase, in Breast, Cell Line, Tumor (PMID 33878320)
- the compound affects negative regulation of mitotic cell cycle, in MCF-7 Cells (PMID 33878320)
- the compound affects negative regulation of mitotic cell cycle, in Breast, Cell Line, Tumor (PMID 33878320)
- the compound results in increased negative regulation of mitotic cell cycle, in Lung, Cell Line, Tumor (PMID 29126784)

Compound: Ecdysterone (MeSH D004441)
